MCM2: innate immunity interactions
Curated in InnateDB. Organism: Homo sapiens.

Complex of 9 interactors (physical association). anti bait coimmunoprecipitation, epithelial cell, cervical cancer cell line, PMID 24299456